Category: trail tnf ngf
Organism: Homo sapiens
Source: HPMR, functional category of intercellular communication
Parent category: receptor

Members (10):
- EDAR, LTBR, RELT, TNFRSF10A, TNFRSF10B, TNFRSF10C, TNFRSF10D, TNFRSF12A, TNFRSF1B, TRAF5